Curated chemical-gene interactions, Comparative Toxicogenomics Database
Organism: Mus musculus

Effects on cell and tissue processes:
- [Dietary Fats affects acyl-CoA metabolic process] which results in decreased abundance of the compound, in Adipose Tissue, White (PMID 28077572)

Compound: crotonyl-coenzyme A (MeSH C010701)
